EC 3.2.1.54: cyclomaltodextrinase (BRENDA) (part 4 of 4)
Reaction: Cyclomaltodextrin + H2O = linear maltodextrin

Li, X.; Li, D.; Yin, Y.; Park, K.H. Characterization of a recombinant amylolytic enzyme of hyperthermophilic archaeon Thermofilum pendens with extremely thermostable maltogenic amylase activity (2010), Appl. Microbiol. Biotechnol., 85, 1821-1830.
Organisms: Thermofilum pendens, Thermofilum pendens Hrk 5 (DSM 2475)
Substrates and products: alpha-cyclodextrin + H2O -> maltose + D-glucose (65% of the activity with gamma-cyclodextrin) [Thermofilum pendens, Thermofilum pendens Hrk 5 (DSM 2475)]; beta-cyclodextrin + H2O -> maltose + D-glucose (78% of the activity with gamma-cyclodextrin) [Thermofilum pendens, Thermofilum pendens Hrk 5 (DSM 2475)]; gamma-cyclodextrin + H2O -> maltose + D-glucose (during the initial stage of the reaction, only one alpha-1,4-glycosidic linkage of every gamma-cyclodexrtrin is cleaved, and then the linear maltooctaose is formed. Until almost all gamma-cyclodextrin has disappeared, maltooctaose is not further hydrolyzed. Selective degradation of gamma-cyclodextrin is preferred by the enzyme in the presence of maltooctaose. After all rings are opened at one single glycosidic linkage of cyclodextrins, the corresponding maltooligosaccharides started to be hydrolyzed into smaller maltooligosaccharides. The final hydrolysis products are maltose and glucose) [Thermofilum pendens]; maltoheptaose + H2O -> maltose + D-glucose + ? (24% of the activity with gamma-cyclodextrin) [Thermofilum pendens, Thermofilum pendens Hrk 5 (DSM 2475)]; maltohexaose + H2O -> maltose + D-glucose + ? (14% of the activity with gamma-cyclodextrin) [Thermofilum pendens]; maltopentaose + H2O -> maltose + D-glucose + ? (11% of the activity with gamma-cyclodextrin) [Thermofilum pendens]; maltotetraose + H2O -> maltose + 2 D-glucose (6% of the activity with gamma-cyclodextrin) [Thermofilum pendens, Thermofilum pendens Hrk 5 (DSM 2475)]; maltotriose + H2O -> maltose + D-glucose (5.3% of the activity with gamma-cyclodextrin) [Thermofilum pendens, Thermofilum pendens Hrk 5 (DSM 2475)]
Metals and ions: Al3+ (activates 46.8% at 5 mM) [Thermofilum pendens]; Ca2+ (activates 36% at 5 mM) [Thermofilum pendens]; Co2+ (6% activation at 5 mM) [Thermofilum pendens]; Mg2+ (activates 30% at 5 mM) [Thermofilum pendens]
Activators (+): DMSO (11% activation at 10% w/v) [Thermofilum pendens]; ethanol (13% activation at 10% w/v) [Thermofilum pendens]
Inhibitors (-): Ba2+ (23% inhibition at 5 mM) [Thermofilum pendens]; Cu2+ (83% inhibition at 5 mM) [Thermofilum pendens]; Fe2+ (81.6% inhibition at 5 mM) [Thermofilum pendens]; Hg2+ (82.5% inhibition at 5 mM) [Thermofilum pendens]; Mn2+ (50% inhibition at 5 mM) [Thermofilum pendens]; Zn2+ (82.2% inhibition at 5 mM) [Thermofilum pendens]
Specific activity: 177 µmol/min/mg (95°C, pH 5.5, crude recombinant enzyme in Escherichia coli cell extract, substrate is gamma-cyclodextrin) [Thermofilum pendens]; 535.1 µmol/min/mg (95°C, pH 5.5, purified recombinant enzyme, substrate is gamma-cyclodextrin) [Thermofilum pendens]
pH optimum: 5.5 (substrate: gamma-cyclodextrin) [Thermofilum pendens]
pH range: 5-6.5 (pH 5.0: about 80% of maximal activity, pH 6.5: about 50% of maximal activity) [Thermofilum pendens]
Temperature optimum: 95 °C [Thermofilum pendens]
Temperature range: 80-105 °C (80°C: about 50% of maximal activity, 105°C: about 50% of maximal activity) [Thermofilum pendens]
Thermal stability: 85 °C (160 min, about 50% loss of activity) [Thermofilum pendens]; 90 °C (160 min, about 45% loss of activity) [Thermofilum pendens]; 95 °C (80 min, about 55% loss of activity) [Thermofilum pendens]; 100 °C (30 min, about 60% loss of activity) [Thermofilum pendens]
Cloning: gene Tpen_1458, DNA and amino acid sequence determination and analysis, phylogenetic tree, expression as His-tagged enzyme in Escherichia coli strain MC1061 [Thermofilum pendens]
Purification: recombinant His-tagged enzyme 3.0fold from Escherichia coli by heat treatment and nickel affinity chromatography [Thermofilum pendens]

Yang, S.J.; Min, B.C.; Kim, Y.W.; Jang, S.M.; Lee, B.H.; Park, K.H. Changes in the catalytic properties of Pyrococcus furiosus thermostable amylase by mutagenesis of the substrate binding sites (2007), Appl. Environ. Microbiol., 73, 5607-5612.
Organisms: Pyrococcus furiosus
Substrates and products: beta-cyclodextrin + H2O -> ? (wild-type enzyme and mutant enzymes G415E, H414N/G415E and H414N hydrolyze beta-cyclodextrin intp maltoheptaose as the major product plus several small maltooligosaccharides); maltoheptaose + H2O -> ?
KM: 1.8 mM for maltoheptaose (pH 4.5, 85°C, mutant enzyme M439W/D440H); 2 mM for beta-cyclodextrin (pH 4.5, 85°C, mutant enzyme M439W/D440H); 4 mM for beta-cyclodextrin (pH 4.5, 85°C, mutant enzyme D440H); 6 mM for beta-cyclodextrin (pH 4.5, 85°C, wild-type enzyme); 13 mM for maltoheptaose (pH 4.5, 85°C, mutant enzyme D440H); 14 mM for maltoheptaose (pH 4.5, 85°C, wild-type enzyme)
kcat: 23 s-1 for beta-cyclodextrin (pH 4.5, 85°C, mutant enzyme M439W/D440H); 55 s-1 for maltoheptaose (pH 4.5, 85°C, mutant enzyme M439W/D440H); 64 s-1 for beta-cyclodextrin (pH 4.5, 85°C, mutant enzyme D440H); 160 s-1 for maltoheptaose (pH 4.5, 85°C, wild-type enzyme); 170 s-1 for maltoheptaose (pH 4.5, 85°C, mutant enzyme D440H); 610 s-1 for beta-cyclodextrin (pH 4.5, 85°C, wild-type enzyme)
kcat/KM: 11 mM-1 s-1 for beta-cyclodextrin (pH 4.5, 85°C, mutant enzyme M439W/D440H); 11 mM-1 s-1 for maltoheptaose (pH 4.5, 85°C, wild-type enzyme); 13 mM-1 s-1 for maltoheptaose (pH 4.5, 85°C, mutant enzyme D440H); 16 mM-1 s-1 for beta-cyclodextrin (pH 4.5, 85°C, mutant enzyme D440H); 31 mM-1 s-1 for maltoheptaose (pH 4.5, 85°C, mutant enzyme M439W/D440H); 100 mM-1 s-1 for beta-cyclodextrin (pH 4.5, 85°C, wild-type enzyme)
Variants: G415E (the hydrolysis of beta-cyclodextrins decreases 80fold. Substrate preference is similar to that of the wild-type enzyme); H414N (the hydrolysis of beta-cyclodextrins decreases 10fold. Substrate preference is similar to that of the wild-type enzyme); H414N/G415E (the hydrolysis of beta-cyclodextrins decreases 8fold. Mutant enzyme exhibits strongly enhanced alpha-(1,4)-transglycosylation activity, resulting in the production of a series of maltooligosaccharides that are longer than the initial substrates)
pH optimum: 4.5 (assay at)
Temperature optimum: 85 °C (assay at)
Cloning: mutant enzymes expressed in Escherichi coli

Park, J.T.; Song, H.N.; Jung, T.Y.; Lee, M.H.; Park, S.G.; Woo, E.J.; Park, K.H. A novel domain arrangement in a monomeric cyclodextrin-hydrolyzing enzyme from the hyperthermophile Pyrococcus furiosus (2013), Biochim. Biophys. Acta, 1834, 380-386.
Organisms: Pyrococcus furiosus
Protein: PF1939 (Q8TZP8)
Substrates and products: beta-cyclodextrin + H2O -> ?; maltoheptaose + H2O -> ?
KM: 8.78 mM for beta-cyclodextrin (pH 4.5, 85°C, wild-type enzyme); 9.07 mM for maltoheptaose (pH 4.5, 85°C, wild-type enzyme); 9.77 mM for maltoheptaose (pH 4.5, 85°C, mutant enzyme G415E); 154 mM for beta-cyclodextrin (pH 4.5, 85°C, mutant enzyme G415E)
kcat: 1.63 s-1 for maltoheptaose (pH 4.5, 85°C, mutant enzyme G415E); 93.3 s-1 for maltoheptaose (pH 4.5, 85°C, wild-type enzyme); 199 s-1 for beta-cyclodextrin (pH 4.5, 85°C, mutant enzyme G415E); 382 s-1 for beta-cyclodextrin (pH 4.5, 85°C, wild-type enzyme)
kcat/KM: 0.17 mM-1 s-1 for maltoheptaose (pH 4.5, 85°C, mutant enzyme G415E); 1.29 mM-1 s-1 for beta-cyclodextrin (pH 4.5, 85°C, mutant enzyme G415E); 10.3 mM-1 s-1 for maltoheptaose (pH 4.5, 85°C, wild-type enzyme); 43.5 mM-1 s-1 for beta-cyclodextrin (pH 4.5, 85°C, wild-type enzyme)
Variants: G415E (the mutant enzyme reveals considerable differences in substrate preference relative to the wild-type enzyme. Increased substrate selectivity of the mutant enzyme for the beta-cyclodextrin substrate, whereas the mutant shows no difference in activity for the maltoheptaose substrate)
pH optimum: 4.5 (assay at)
Temperature optimum: 85 °C (assay at)
Crystal structure: sitting drop method at 18°C. The structure studies supporting the proposition that cyclodextrin-hydrolyzing amylases from hyperthermophilic microorganisms contain all of the structural components required for substrate binding within a single monomer, distinguishing PFTA from the classical bacterial cyclodextrin-hydrolyzing enzymes of the GH13 family
Application: synthesis (the G415E mutant is an excellent candidate for the industrial production of specific-length maltooligosaccharides from cyclodextrins)
Names used: CD-hydrolyzing amylase; PFTA

Lee, J.E.; Kim, I.H.; Jung, J.H.; Seo, D.H.; Kang, S.G.; Holden, J.F.; Cha, J.; Park, C.S. Molecular cloning and enzymatic characterization of cyclomaltodextrinase from hyperthermophilic archaeon Thermococcus sp. CL1 (2013), J. Microbiol. Biotechnol., 23, 1060-1069.
Organisms: Thermococcus sp., Thermococcus sp. CL1
Protein: CL1_0884 (I3ZTQ5) (isolated from a Paralvinella sp. polychaete worm collected from an active deep-sea hydrothermal vent sulfide chimney, gene CL1_0884 or tccd) [Thermococcus sp., Thermococcus sp. CL1]
Natural substrates and products: alpha-cyclodextrin + H2O -> isomaltooligosaccharides [Thermococcus sp., Thermococcus sp. CL1]
Substrates and products: 4-nitrophenyl-alpha-D-maltohexaoside + H2O -> 4-nitrophenol + maltohexaose [Thermococcus sp., Thermococcus sp. CL1]; 6-O-alpha-D-glucosyl-alpha-cyclodextrin + H2O -> isomaltooligosaccharides (branched cyclodextrin) [Thermococcus sp.]; 6-O-alpha-D-glucosyl-beta-cyclodextrin + H2O -> isomaltooligosaccharides (branched cyclodextrin) [Thermococcus sp.]; 6-O-alpha-D-maltosyl-beta-cyclodextrin + H2O -> isomaltooligosaccharides (branched cyclodextrin) [Thermococcus sp.]; acarbose + H2O -> D-glucose + maltose + ? [Thermococcus sp.]; alpha-cyclodextrin + H2O -> isomaltooligosaccharides (product: mainly D-glucose and maltose) [Thermococcus sp., Thermococcus sp. CL1]; maltotriose + H2O -> maltose + D-glucose [Thermococcus sp., Thermococcus sp. CL1]; substrate specificity, overview. The enzyme preferentially hydrolyzes alpha-cyclodextrin, and at the initial stage catalyzes a ring-opening reaction by cleaving one alpha-1,4-glycosidic linkage of the cyclodextrin ring to produce the corresponding single maltooligosaccharide. A long substrate is preferred over smaller substrates. The enzyme can hydrolyze branched cyclodextrins to yield significant amounts of isomaltooligosaccharides (panose and 6-alpha-maltosylmaltose) in addition to glucose and maltose. No activity with pullulan and maltose, poor activity with soluble starch, amylopactin, and amylose, product analysis by thin layer chromatography, overview [Thermococcus sp., Thermococcus sp. CL1]
Metals and ions: K+ (activates lsightly at 5 mM) [Thermococcus sp.]; Na+ (activates lsightly at 5 mM) [Thermococcus sp.]
Inhibitors (-): Al3+ (82% inhibition at 5 mM) [Thermococcus sp.]; Ba2+ (50% inhibition at 5 mM) [Thermococcus sp.]; Ca2+ (inhibits slightly at 5 mM) [Thermococcus sp.]; Cd2+ (97% inhibition at 5 mM) [Thermococcus sp.]; Co2+ (29% inhibition at 5 mM) [Thermococcus sp.]; Cu2+ (complete inhibition at 5 mM) [Thermococcus sp.]; DMSO (61%inhibition at 10%) [Thermococcus sp.]; ethanol (complete inhibition at 10%) [Thermococcus sp.]; Fe2+ (complete inhibition at 5 mM) [Thermococcus sp.]; Fe3+ (complete inhibition at 5 mM) [Thermococcus sp.]; methanol (99% inhibition at 10%) [Thermococcus sp.]; Mg2+ (21% inhibition at 5 mM) [Thermococcus sp.]; Ni2+ (61% inhibition at 5 mM) [Thermococcus sp.]; Zn2+ (complete inhibition at 5 mM) [Thermococcus sp.]
Function: evolution (cyclomaltodextrinase is a member of the glycoside hydrolase family 13, GH13. The N-terminal extra domain of these enzymes is known to be composed of all of the substrate-binding components in a monomeric unit, which is generally provided by the dimeric N-domain position in bacterial enzymes) [Thermococcus sp.]
Subunits: monomer (1 * 65000, recombinant His6-tagged enzyme, SDS-PAGE and gel filtration, 1 * 75956, sequence calculation) [Thermococcus sp.]
Molecular weight: 65000 Da (about, gel filtration) [Thermococcus sp.]; 75956 Da (1 * 65000, recombinant His6-tagged enzyme, SDS-PAGE and gel filtration, 1 * 75956, sequence calculation) [Thermococcus sp.]
pH optimum: 5 [Thermococcus sp.]
pH range: 4.5-7.5 (activity range, profile overview) [Thermococcus sp.]
Temperature optimum: 85 °C [Thermococcus sp.]
Temperature range: 50-95 °C (activity range, profile overview) [Thermococcus sp.]
Thermal stability: 93 °C (purified enzyme, melting temperature, differential scanning calorimetry and differential scanning fluorimetry analysis) [Thermococcus sp.]
Cloning: gene CL1_0884, DNA and amino acid sequence determination and analysis, sequence comparisons and genetic structure, phylogenetic analysis, expression of His6-tagged enzyme in Escherichia coli strain BL21-CodonPlus(DE3)-RP [Thermococcus sp.]
Purification: recombinant His6-tagged enzyme from Escherichia coli strain BL21-CodonPlus(DE3)-RP by nickel affinity chromatography and dialysis [Thermococcus sp.]
Application: food industry (the extremely thermostable enzyme might be of potential value in the production of isomaltooligosaccharides in the food industry) [Thermococcus sp.]
Names used: CDase [Thermococcus sp.]

Jang, M.; Kang, H.; Jeong, C.; Park, J.; Yi, A.; Kang, J.; Lee, S.; Kim, T. Enzymatic characterization of Lactococcus lactis subsp. lactis cyclomaltodextrinase expressed in E. coli (2013), Korean J. Microbiol. Biotechnol., 41, 391-397.
Organisms: Lactococcus lactis, Lactococcus lactis KCTC 3769
Protein: ssp. lactis [Lactococcus lactis, Lactococcus lactis KCTC 3769]
Substrates and products: beta-cyclodextrin + H2O -> ? (best substrate) [Lactococcus lactis, Lactococcus lactis KCTC 3769]; poor activity with starch, acarbose, and pullulan, about 80fold lower compared to beta-cyclodextrin [Lactococcus lactis, Lactococcus lactis KCTC 3769]
Function: evolution (the enzyme belongs to the cyclodextrinase family of enzymes) [Lactococcus lactis]
Subunits: dimer (2 * 68700, about, sequence calculation) [Lactococcus lactis]
Molecular weight: 68700 Da (2 * 68700, about, sequence calculation) [Lactococcus lactis]
pH optimum: 7 [Lactococcus lactis]
Temperature optimum: 37 °C [Lactococcus lactis]
Cloning: DNA and amino acid sequence determination and analysis, recombinant expression of N-terminally His6-tagged dimeric enzyme in Escherichia coli [Lactococcus lactis]
Names used: LLCD [Lactococcus lactis]

Ali, R.; Shafiq, M.I. Sequence, structure, and binding analysis of cyclodextrinase (TK1770) from T. kodakarensis (KOD1) using an in silico approach (2015), Archaea, 2015, 179196 .
Organisms: Thermococcus kodakarensis
Protein: TK1770 (Q5JJ59)
Natural substrates and products: cyclomaltodextrin + H2O -> linear maltodextrin
Names used: CDase; TK1770

Ji, H.; Bai, Y.; Li, X.; Wang, J.; Xu, X.; Jin, Z. Preparation of malto-oligosaccharides with specific degree of polymerization by a novel cyclodextrinase from Palaeococcus pacificus (2019), Carbohydr. Polym., 210, 64-72 .
Organisms: Palaeococcus pacificus
Substrates and products: alpha-cyclodextrin + H2O -> maltohexaose (highest activity. The enzyme shows strongest preference towards alpha-and beta-cyclodextrin); beta-cyclodextrin + H2O -> maltoheptaose (strongest preference towards alpha-and beta-cyclodextrin); gamma-cyclodextrin + H2O -> maltooctaose; maltoheptaose + H2O -> maltotetraose + maltotriose; maltotetraose + H2O -> 2 maltose; maltotriose + H2O -> maltose + D-glucose; the enzyme hardly reacts with potato soluble starch, pullulan, amylose, amylopectin
Metals and ions: K+ (102.7% activity at 5 mM); Li+ (109% activity at 5 mM); Na+ (103% activity at 5 mM)
Inhibitors (-): Ca2+ (82.87% residual activity at 5 mM); Fe3+ (complete inhibition at 5 mM); Mg2+ (99.6% residual activity at 5 mM); Zn2+ (complete inhibition at 5 mM)
pH optimum: 6
pH range: 5-8 (about 87% activity at pH 5.0, 100% activity at pH 6.0, about 75% activity at pH 7.0, about 50% activity at pH 8.0)
Temperature optimum: 95 °C
Temperature range: 70-100 °C (more than 50% activity between 70 and 100°C)
Thermal stability: 75-95 °C (the enzyme retains more than 90% activity after 8 h at 75-85°C. At 95°C, the enzyme shows about 77%, 45%, 30% and less than 20% activity after 1 h, 2 h, 4 h and 8 h, respectively)
Cloning: expressed in Escherichia coli BL21(DE3) cells
Purification: Ni-NTA column chromatography, and Superdex 200 gel filtration
Names used: cyclodextrinase

Santos, F.C.D.; Barbosa-Tessmann, I.P. Recombinant expression, purification, and characterization of a cyclodextrinase from Massilia timonae (2019), Protein Expr. Purif., 154, 74-84 .
Organisms: Massilia timonae, Massilia timonae CCUG 45783
Protein: HMPREF9710_01718 (K9DE84) [Massilia timonae, Massilia timonae CCUG 45783]
Substrates and products: beta-cyclodextrin + H2O -> D-glucose + maltose (100% activity) [Massilia timonae]; maltodextrin + H2O -> ? (62% activity compared to beta-cyclodextrin) [Massilia timonae, Massilia timonae CCUG 45783]; maltoheptaose + H2O -> D-glucose + maltose + ? [Massilia timonae, Massilia timonae CCUG 45783]; maltotetraose + H2O -> 2 D-glucose + maltose [Massilia timonae, Massilia timonae CCUG 45783]; no activity with maltose [Massilia timonae, Massilia timonae CCUG 45783]; starch + H2O -> ? (8% activity compared to beta-cyclodextrin) [Massilia timonae, Massilia timonae CCUG 45783]
Metals and ions: Ca2+ (276.8% activity at 5 mM) [Massilia timonae]
Inhibitors (-): CTAB (complete inhibition at 5 mM) [Massilia timonae]; Cu2+ (3.6% residual activity at 5 mM) [Massilia timonae]; EDTA (complete inhibition at 5 mM) [Massilia timonae]; Fe3+ (13.9% residual activity at 5 mM) [Massilia timonae]; K+ (78% residual activity at 10 mM) [Massilia timonae]; Mg2+ (60.7% residual activity at 5 mM, complete inhibition at 10 mM) [Massilia timonae]; Mn2+ (76.2% residual activity at 5 mM, complete inhibition at 10 mM) [Massilia timonae]; Na+ (65.9% residual activity at 10 mM) [Massilia timonae]; SDS (complete inhibition at 5 mM) [Massilia timonae]; Tween 80 (62.1% residual activity at 1.0% (v/v)) [Massilia timonae]; Zn2+ (complete inhibition at 5 mM) [Massilia timonae]
KM: 2.1 mM for beta-cyclodextrin (at pH 7.5 and 40°C) [Massilia timonae]
kcat: 138.8 s-1 for beta-cyclodextrin (at pH 7.5 and 40°C) [Massilia timonae]
kcat/KM: 68.3 mM-1 s-1 for beta-cyclodextrin (at pH 7.5 and 40°C) [Massilia timonae]
Subunits: homotetramer (4 * 65000, SDS-PAGE) [Massilia timonae]; homotetramer (4 * 69400, calculated from amino acid sequence) [Massilia timonae]
Molecular weight: 260000 Da (gel filtration) [Massilia timonae]
pH optimum: 7 [Massilia timonae]
Temperature optimum: 40 °C [Massilia timonae]
pH stability: 6.5-8 (the enzyme remains 100% active when incubated at pH values 6.5 and 8.0 after 24 h of incubation, and is 60% active when incubated at pH 7.0 for 24 h) [Massilia timonae]
Thermal stability: 25-50 °C (the enzyme remains stable after 30 min incubation at 45°C and loses all its activity when incubated for 30 min at 50°C. The temperature at which the enzyme loses 50% of its activity with 2 mM calcium is 48.5°C. The enzyme remains 60% active after 24 h at 25 or 40°C but is 20% active at 0°C) [Massilia timonae]
Cloning: expressed in Escherichia coli BL21 Star(DE3) cells [Massilia timonae]
Purification: HisTrap nickel column chromatography [Massilia timonae]
Names used: cyclodextrinase [Massilia timonae]

Aliakbari, N.; Mirzaee, Z.; Jafarian, V.; Khalifeh, K.; Salehi, M. Genetic and biochemical characterization of a novel thermostable cyclomaltodextrinase from Anoxybacillus flavithermus (2019), Starch, 71, 180033.
Organisms: Anoxybacillus flavithermus subsp. flavithermus, Anoxybacillus flavithermus subsp. flavithermus ZNU.NGA
Protein: A0A0Y0H9K3 [Anoxybacillus flavithermus subsp. flavithermus, Anoxybacillus flavithermus subsp. flavithermus ZNU.NGA]
Substrates and products: alpha-cyclodextrin + H2O -> maltose + glucose (glucose and maltose are the main products) [Anoxybacillus flavithermus subsp. flavithermus, Anoxybacillus flavithermus subsp. flavithermus ZNU.NGA]; beta-cyclodextrin + H2O -> maltose + glucose (glucose and maltose are the main products. About 75% of the activity as compared to alpha-cyclodextrin) [Anoxybacillus flavithermus subsp. flavithermus, Anoxybacillus flavithermus subsp. flavithermus ZNU.NGA]; gamma-cyclodextrin + H2O -> maltose + glucose (glucose and maltose are the main products. About 60% of the activity as compared to alpha-cyclodextrin) [Anoxybacillus flavithermus subsp. flavithermus, Anoxybacillus flavithermus subsp. flavithermus ZNU.NGA]; glycogen + H2O -> ? (less than 5% of the activity as compared to alpha-cyclodextrin) [Anoxybacillus flavithermus subsp. flavithermus, Anoxybacillus flavithermus subsp. flavithermus ZNU.NGA]; starch + H2O -> ? (less than 5% of the activity as compared to alpha-cyclodextrin) [Anoxybacillus flavithermus subsp. flavithermus, Anoxybacillus flavithermus subsp. flavithermus ZNU.NGA]
Activators (+): 2-mercaptoethanol (5 mM, 24% increase in enzyme activity) [Anoxybacillus flavithermus subsp. flavithermus]; dithiothreitol (5 mM, 95% increase in enzyme activity) [Anoxybacillus flavithermus subsp. flavithermus]; EDTA (5 mM, 34% increase in enzyme activity) [Anoxybacillus flavithermus subsp. flavithermus]; K+ (5 mM, enzyme activity increases by about 49%) [Anoxybacillus flavithermus subsp. flavithermus]; Na+ (5 mM, enzyme activity increases by about 34%) [Anoxybacillus flavithermus subsp. flavithermus]; PMSF (5 mM, 28% increase in enzyme activity) [Anoxybacillus flavithermus subsp. flavithermus]; Zn2+ (5 mM, enzyme activity increases by about 16%) [Anoxybacillus flavithermus subsp. flavithermus]
Inhibitors (-): Ca2+ (5 mM, activity decreases by about 66%) [Anoxybacillus flavithermus subsp. flavithermus]; Co2+ (5 mM, activity decreases by about 91%) [Anoxybacillus flavithermus subsp. flavithermus]; Cu2+ [Anoxybacillus flavithermus subsp. flavithermus]; Fe2+ [Anoxybacillus flavithermus subsp. flavithermus]; Mg2+ (5 mM, activity decreases by about 31%) [Anoxybacillus flavithermus subsp. flavithermus]; PMSF (10 mM, activity decreases by about 50%) [Anoxybacillus flavithermus subsp. flavithermus]
KM: for alpha-cyclodextrin (Km-value: 3.99 mg/ml, pH 7.0, 65°C) [Anoxybacillus flavithermus subsp. flavithermus]; for beta-cyclodextrin (Km-value: 3.45 mg/ml, pH 7.0, 65°C) [Anoxybacillus flavithermus subsp. flavithermus]; for gamma-cyclodextrin (Km-value: 2.98 mg/ml, pH 7.0, 65°C) [Anoxybacillus flavithermus subsp. flavithermus]
kcat: 308 s-1 for gamma-cyclodextrin (pH 7.0, 65°C) [Anoxybacillus flavithermus subsp. flavithermus]; 382 s-1 for beta-cyclodextrin (pH 7.0, 65°C) [Anoxybacillus flavithermus subsp. flavithermus]; 580 s-1 for alpha-cyclodextrin (pH 7.0, 65°C) [Anoxybacillus flavithermus subsp. flavithermus]
kcat/KM: for alpha-cyclodextrin (kcat/Km-value: 145.36 mg/ml*s, pH 7.0, 65°C) [Anoxybacillus flavithermus subsp. flavithermus]; for beta-cyclodextrin (kcat/Km-value: 110.72 mg/ml*s, pH 7.0, 65°C) [Anoxybacillus flavithermus subsp. flavithermus]; for gamma-cyclodextrin (kcat/Km-value: 103.36 mg/ml*s, pH 7.0, 65°C) [Anoxybacillus flavithermus subsp. flavithermus]
Localisation: extracellular [Anoxybacillus flavithermus subsp. flavithermus]
Subunits: oligomer [Anoxybacillus flavithermus subsp. flavithermus]
Molecular weight: 68800 Da (calculated) [Anoxybacillus flavithermus subsp. flavithermus]; 72000 Da (SDS-PAGE) [Anoxybacillus flavithermus subsp. flavithermus]
pH optimum: 7 [Anoxybacillus flavithermus subsp. flavithermus]
pH range: 6-8.5 (pH 6.0: about 30% of maximal activity, pH 8.5: about 30% of maximal activity) [Anoxybacillus flavithermus subsp. flavithermus]
Temperature optimum: 65 °C [Anoxybacillus flavithermus subsp. flavithermus]
Temperature range: 40-75 °C (40°C: about 40% of maximal activity, 75°C: about 45% of maximal activity) [Anoxybacillus flavithermus subsp. flavithermus]
Thermal stability: 65 °C (60 min, the enzyme retains 70% of its initial activity) [Anoxybacillus flavithermus subsp. flavithermus]; 65 °C (100 min, the enzyme retains 50% of its initial activity) [Anoxybacillus flavithermus subsp. flavithermus]; 70 °C (30 min, the enzyme retains 50% of its initial activity) [Anoxybacillus flavithermus subsp. flavithermus]; 75 °C (5 min, complete loss of activity) [Anoxybacillus flavithermus subsp. flavithermus]
Cloning: expression in Escherichia coli BL21 (DE3) [Anoxybacillus flavithermus subsp. flavithermus]
Names used: CDase [Anoxybacillus flavithermus subsp. flavithermus]